A compound

## Properties
- Formula: C19H37N5O7(R1)(R2)

## Reactions
- Acetyl-CoA + this compound <=> CoA + N3-Acetylgentamicin C (R03767, EC 2.3.1.60, 2.3.1.81)
- GTP + this compound <=> GDP + Gentamicin C 2''-phosphate (R11229, EC 2.7.1.190)

## Classification
- Compounds with biological roles > Antibiotics > Aminoglycosides > 2-Deoxystreptamines

The compound described above: Gentamicin C
KEGG compound C01918

## Comment
- Generic compound in reaction hierarchy
- Gentamicin C1 (R1 = CH3, R2 = CH3)
- Gentamicin C1a (R1 = H, R2 = H)
- Gentamicin C2 (R1 = CH3, R2 = H)

## Cross-references
- CAS: 11097-82-8
- PubChem: 5025
- ChEBI: 28417
- J-GLOBAL: J2.734.831I
